Organism: Saccharomyces cerevisiae S288C
Source: Saccharomyces Genome Database

Targets (47):
- YNCP0022W (tA(AGC)P), tRNA-Ala: chromatin immunoprecipitation-chip
- YNCP0024C (tI(AAU)P2), tRNA-Ile: chromatin immunoprecipitation-chip
- SUF2 (tP(AGG)C), tRNA-Pro: chromatin immunoprecipitation-chip
- YNCB0013W (tQ(UUG)B), tRNA-Gln: microarray RNA expression level
- UGA2 (YBR006W), succinate-semialdehyde dehydrogenase (NAD(P)(+)): microarray RNA expression level
- EHT1 (YBR177C), medium-chain fatty acid ethyl ester synthase/esterase: microarray RNA expression level
- GPX2 (YBR244W), glutathione peroxidase GPX2: microarray RNA expression level
- CIT2 (YCR005C), citrate (Si)-synthase CIT2: chromatin immunoprecipitation-chip
- INO2 (YDR123C), Ino2p: microarray RNA expression level
- YDR124W, uncharacterized protein: microarray RNA expression level
- ITR1 (YDR497C), myo-inositol transporter ITR1: microarray RNA expression level
- SAM2 (YDR502C), methionine adenosyltransferase SAM2: microarray RNA expression level
- CHO1 (YER026C), CDP-diacylglycerol-serine O-phosphatidyltransferase: microarray RNA expression level
- SAH1 (YER043C), adenosylhomocysteinase: microarray RNA expression level
- HNM1 (YGL077C), Hnm1p: microarray RNA expression level
- CHO2 (YGR157W), phosphatidylethanolamine N-methyltransferase: microarray RNA expression level
- SLH1 (YGR271W), RNA helicase: microarray RNA expression level
- ARG4 (YHR018C), argininosuccinate lyase ARG4: microarray RNA expression level
- CUP1-1 (YHR053C), metallothionein CUP1-1: microarray RNA expression level
- CUP1-2 (YHR055C), metallothionein CUP1-2: microarray RNA expression level
- HTD2 (YHR067W), hydroxyacyl-thioester dehydratase HTD2: microarray RNA expression level
- INO1 (YJL153C), inositol-3-phosphate synthase INO1: microarray RNA expression level
- ATG36 (YJL185C), Atg36p: microarray RNA expression level
- OPI3 (YJR073C), bifunctional phosphatidyl-N-methylethanolamine N-methyltransferase/phosphatidyl-N-dimethylethanolamine N-methyltransferase: microarray RNA expression level
- XPT1 (YJR133W), xanthine phosphoribosyltransferase: microarray RNA expression level
- PHD1 (YKL043W), Phd1p: microarray RNA expression level
- FAS1 (YKL182W), tetrafunctional fatty acid synthase subunit FAS1: chromatin immunoprecipitation-chip; microarray RNA expression level
- USB1 (YLR132C), phosphoric diester hydrolase: microarray RNA expression level
- CKI1 (YLR133W), bifunctional choline kinase/ethanolamine kinase CKI1: microarray RNA expression level
- TIS11 (YLR136C), Tis11p: microarray RNA expression level
- UPS2 (YLR168C), Ups2p: microarray RNA expression level
- DDR48 (YMR173W), DNA damage-responsive protein 48: microarray RNA expression level
- YMR173W-A: microarray RNA expression level
- YNL043C: microarray RNA expression level
- YIP3 (YNL044W), Yip3p: microarray RNA expression level
- YNL170W: microarray RNA expression level
- FOL1 (YNL256W), trifunctional dihydropteroate synthetase/dihydrohydroxymethylpterin pyrophosphokinase/dihydroneopterin aldolase FOL1: microarray RNA expression level
- SIP3 (YNL257C), Sip3p: microarray RNA expression level
- TOF1 (YNL273W), Tof1p: microarray RNA expression level
- ACC1 (YNR016C), acetyl-CoA carboxylase ACC1: microarray RNA expression level
- IZH4 (YOL101C), Izh4p: microarray RNA expression level
- ZPS1 (YOL154W), Zps1p: microarray RNA expression level
- AKR2 (YOR034C), putative palmitoyltransferase AKR2: microarray RNA expression level
- ALD6 (YPL061W), aldehyde dehydrogenase (NADP(+)) ALD6: microarray RNA expression level
- TAZ1 (YPR140W), lysophosphatidylcholine acyltransferase: microarray RNA expression level
- KRE6 (YPR159W), beta-glucan synthesis-associated protein KRE6: chromatin immunoprecipitation-chip
- BSP1 (YPR171W), Bsp1p: chromatin immunoprecipitation-chip

Regulator: OPI1
Regulator gene: YHL020C, transcriptional regulator OPI1
